ABH and Lewis epitopes biosynthesis from type 1 precursor disaccharide

Organisms with evidence: Homo sapiens, Arabidopsis thaliana, Helicobacter pylori 26695
Source: MetaCyc
The source copy stores no step order; order and directions below are inferred from shared metabolites.

Identifier: PWY-7832
Pathway class: Protein Glycosylation
Expected taxonomic range: Metazoa

Reactions in order:
1. UDP-α-D-galactose + an N-acetyl-β-D-glucosaminyl-R => a type 1 histo-blood group antigen precursor disaccharide + UDP + H+ (EC 2.4.1.86; RXN-18259)
   enzyme: UDP-galactose:β-N-acetyl-glucosamine β-1,3-galactosyltransferase [Homo sapiens], encoded by B3GALT1 (Q9Y5Z6); located in membrane, Golgi apparatus
   enzyme: globotetraosylceramide β-1,3-galactosyltransferase [Homo sapiens], encoded by B3GALT5 (Q9Y2C3)
   enzyme: N-acetyl-β-D-glucosaminide β-(1,3)-galactosyltransferase [Arabidopsis thaliana], encoded by GALT1 (At1g26810); located in Golgi lumen
2. GDP-β-L-fucose + a type 1 histo-blood group antigen precursor disaccharide => an H type 1 histo-blood group antigen + GDP + H+ (EC 2.4.1.69; RXN-18234)
   enzyme: Lea antigen α-2-fucosyltransferase [Homo sapiens], encoded by FUT2 (Q10981); located in Golgi apparatus, Golgi membrane
   enzyme: type 1 precursor disaccharide 2-α-L-fucosyltransferase [Helicobacter pylori], encoded by futC2 (O24919); located in cytosol
3. UDP-α-D-galactose + an H type 1 histo-blood group antigen => a B type 1 histo-blood group antigen + UDP + H+ (EC 2.4.1.37; RXN-18244)
   enzyme: type 1 H-antigen N-acetyl-α-D-galactosaminyltransferase, gene not recorded (protein histo-blood group ABO system B transferase)
   enzyme: type 1 H-antigen N-acetyl-alpha-D-galactosaminyltransferase [Homo sapiens], encoded by ABO-B; located in Golgi membrane, Golgi apparatus, extracellular space
4. GDP-β-L-fucose + a B type 1 histo-blood group antigen => a B (Lewis b) histo-blood group epitope + GDP + H+ (EC 2.4.1.65; RXN-18246)
   enzyme: B type 1 antigen 4-L-fucosyltransferase [Homo sapiens], encoded by FUT3 (P21217); located in membrane, Golgi apparatus
5. UDP-N-acetyl-α-D-galactosamine + an H type 1 histo-blood group antigen => an A type 1 histo-blood group antigen + UDP + H+ (EC 2.4.1.40; RXN-18242)
   enzyme: type 1 H-antigen N-acetyl-α-D-galactosaminyltransferase [Homo sapiens], encoded by ABO-A (P16442); located in Golgi membrane, Golgi apparatus, extracellular space
   follows step 2
6. GDP-β-L-fucose + an A type 1 histo-blood group antigen => an N-acetyl-α-D-galactosaminyl-(1,4)[α-L-fucosyl-(1,2)]-β-D-galactosyl-(1,3)-[α-L-fucosyl-(1,4)]-N-acetyl-β-D-glucosamine-(1→protein] + GDP + H+ (EC 2.4.1.65; RXN-18247)
   enzyme: A type 1 antigen 4-L-fucosyltransferase [Homo sapiens], encoded by FUT3 (P21217); located in membrane, Golgi apparatus
7. CMP-N-acetyl-β-neuraminate + a type 1 histo-blood group antigen precursor disaccharide => an N-acetyl-α-neuraminyl-(2→3)-β-D-galactosyl-(1→3)-N-acetyl-β-D-glucosaminyl-R + CMP + H+ (EC 2.4.3.2; RXN-18256)
   enzyme: β-D-galactosyl-1,3-N-acetyl-D-glucosaminyl-glycoprotein α-2,3-N-acetylneuraminyltransferase [Homo sapiens], encoded by ST3GAL3 (Q11203); located in membrane, Golgi apparatus
   follows step 1
8. GDP-β-L-fucose + an N-acetyl-α-neuraminyl-(2→3)-β-D-galactosyl-(1→3)-N-acetyl-β-D-glucosaminyl-R => a sialyl-Lewis a epitope + H+ + GDP (EC 2.4.1.65; RXN-18257)
   enzyme: α-N-acetylneuraminyl-(2→3)-β-D-galactosyl-(1→3)-N-acetyl-β-D-glucosamine α-(1,4) fucosyltransferase, encoded by futA (Q6ST35)
   enzyme: α-N-acetylneuraminyl-(2→3)-β-D-galactosyl-(1→3)-N-acetyl-β-D-glucosamine 4-L-fucosyltransferase [Homo sapiens], encoded by FUT3 (P21217); located in membrane, Golgi apparatus
9. GDP-β-L-fucose + an H type 1 histo-blood group antigen => a Lewis b epitope + GDP + H+ (EC 2.4.1.65; RXN-18252)
   enzyme: H type 1 antigen 4-L-fucosyltransferase [Homo sapiens], encoded by FUT3 (P21217); located in membrane, Golgi apparatus
   follows step 2
10. GDP-β-L-fucose + a type 1 histo-blood group antigen precursor disaccharide => a Lewis a epitope + GDP + H+ (EC 2.4.1.65; 2.4.1.65-RXN)
   enzyme: type 1 precursor disaccharide 4-L-fucosyltransferase [Homo sapiens], encoded by FUT3 (P21217); located in membrane, Golgi apparatus
   enzyme: type 1 precursor α-(1,4) fucosyltransferase, encoded by futA (Q6ST35)
   follows step 1

Genes (10): B3GALT1, B3GALT5, GALT1, FUT2, futC2, ABO-B, FUT3, ABO-A, ST3GAL3, futA
